Isoproterenol (part 2 of 2)
Mus musculus, Comparative Toxicogenomics Database, MeSH D007545

- Doxycycline inhibits the reaction [Isoproterenol results in increased activity of MMP9] (PMID 18089841)
- Doxycycline inhibits the reaction [Isoproterenol results in increased expression of MT2 mRNA] (PMID 18089841)
- MYBPC3 gene mutant form results in increased susceptibility to [Isoproterenol co-treated with Phenylephrine] (PMID 22076249)
- MYBPC3 protein affects the susceptibility to Isoproterenol (PMID 23896226)
- plantamajoside inhibits the reaction [Isoproterenol results in increased expression of MYH6 protein] (PMID 31009642)
- PPARA protein promotes the reaction [celastrol methyl ester inhibits the reaction [Isoproterenol results in decreased expression of MYH6 mRNA]] (PMID 37269933)
- Valsartan inhibits the reaction [Isoproterenol results in increased expression of MYH6 protein] (PMID 31009642)
- bellidifolin inhibits the reaction [Isoproterenol results in increased expression of MYH7 protein] (PMID 37528096)
- Doxycycline inhibits the reaction [Isoproterenol results in increased expression of MYH7 mRNA] (PMID 18089841)
- [Phenylephrine co-treated with Isoproterenol] results in increased expression of MYH7 mRNA (PMID 10710348)
- plantamajoside inhibits the reaction [Isoproterenol results in increased expression of MYH7 mRNA] (PMID 31009642)
- Valsartan inhibits the reaction [Isoproterenol results in increased expression of MYH7 mRNA] (PMID 31009642)
- [Phenylephrine co-treated with Isoproterenol] results in increased expression of NAB1 mRNA (PMID 10710348)
- [Phenylephrine co-treated with Isoproterenol] results in increased expression of NAB2 mRNA (PMID 10710348)
- Isoproterenol results in increased activity of [NFKB1 protein binds to RELA protein] (PMID 15178407)
- pyrrolidine dithiocarbamic acid inhibits the reaction [Isoproterenol results in increased activity of [NFKB1 protein binds to RELA protein]] (PMID 15178407)
- Isoproterenol results in increased phosphorylation of and results in increased degradation of NFKBIA protein (PMID 15178407)
- [Phenylephrine co-treated with Isoproterenol] results in increased expression of NKX2-5 mRNA (PMID 10710348)
- NOS3 inhibits the reaction [Isoproterenol results in increased expression of NPPA mRNA] (PMID 12224825)
- NOS3 protein affects the susceptibility to Isoproterenol (PMID 17403420)
- bellidifolin inhibits the reaction [Isoproterenol results in increased expression of NOX4 mRNA] (PMID 37528096)
- bellidifolin inhibits the reaction [Isoproterenol results in increased expression of NOX4 protein] (PMID 37528096)
- Doxycycline inhibits the reaction [Isoproterenol results in increased expression of NOX4 mRNA] (PMID 18089841)
- bellidifolin inhibits the reaction [Isoproterenol results in increased expression of NPPA protein] (PMID 37528096)
- celastrol methyl ester inhibits the reaction [Isoproterenol results in increased expression of NPPA mRNA] (PMID 37269933)
- [Phenylephrine co-treated with Isoproterenol] results in increased expression of NPPA mRNA (PMID 10710348)
- plantamajoside inhibits the reaction [Isoproterenol results in increased expression of NPPA mRNA] (PMID 31009642)
- plantamajoside inhibits the reaction [Isoproterenol results in increased expression of NPPA protein] (PMID 31009642)
- PPARA protein promotes the reaction [celastrol methyl ester inhibits the reaction [Isoproterenol results in increased expression of NPPA mRNA]] (PMID 37269933)
- swietenine inhibits the reaction [Isoproterenol results in increased expression of NPPA mRNA] (PMID 32686902)
- Valsartan inhibits the reaction [Isoproterenol results in increased expression of NPPA mRNA] (PMID 31009642)
- Valsartan inhibits the reaction [Isoproterenol results in increased expression of NPPA protein] (PMID 31009642)
- bellidifolin inhibits the reaction [Isoproterenol results in increased expression of NPPB protein] (PMID 37528096)
- celastrol methyl ester inhibits the reaction [Isoproterenol results in increased expression of NPPB mRNA] (PMID 37269933)
- plantamajoside inhibits the reaction [Isoproterenol results in increased expression of NPPB mRNA] (PMID 31009642)
- plantamajoside inhibits the reaction [Isoproterenol results in increased expression of NPPB protein] (PMID 31009642)
- PPARA protein promotes the reaction [celastrol methyl ester inhibits the reaction [Isoproterenol results in increased expression of NPPB mRNA]] (PMID 37269933)
- swietenine inhibits the reaction [Isoproterenol results in increased expression of NPPB mRNA] (PMID 32686902)
- Valsartan inhibits the reaction [Isoproterenol results in increased expression of NPPB mRNA] (PMID 31009642)
- Valsartan inhibits the reaction [Isoproterenol results in increased expression of NPPB protein] (PMID 31009642)
- Propranolol inhibits the reaction [Isoproterenol results in increased activity of ODC1 protein] (PMID 6284819)
- Doxycycline inhibits the reaction [Isoproterenol results in increased expression of OSMR mRNA] (PMID 18089841)
- Dexamethasone inhibits the reaction [Isoproterenol results in increased expression of PCK1 mRNA] (PMID 9518257)
- [Isoproterenol co-treated with Rosiglitazone] results in increased expression of PCK1 mRNA (PMID 9518257)
- 2-(4-morpholinyl)-8-phenyl-4H-1-benzopyran-4-one inhibits the reaction [Isoproterenol results in increased activity of PIK3CG protein] (PMID 15178407)
- Wortmannin inhibits the reaction [Isoproterenol results in increased activity of PIK3CG protein] (PMID 15178407)
- Doxycycline inhibits the reaction [Isoproterenol results in increased expression of PLA2G7 mRNA] (PMID 18089841)
- osthol inhibits the reaction [Isoproterenol results in decreased expression of PPARA mRNA] (PMID 21854795)
- osthol inhibits the reaction [Isoproterenol results in decreased expression of PPARG mRNA] (PMID 21854795)
- PPP2CA protein affects the susceptibility to Isoproterenol (PMID 15247211)
- Isoproterenol results in increased phosphorylation of and results in increased activity of PRKAA1 protein (PMID 18390901)
- Orlistat inhibits the reaction [Isoproterenol results in increased phosphorylation of and results in increased activity of PRKAA1 protein] (PMID 18390901)
- triacsin C inhibits the reaction [Isoproterenol results in increased phosphorylation of and results in increased activity of PRKAA1 protein] (PMID 18390901)
- RAPGEF3 results in increased susceptibility to Isoproterenol (PMID 21745194)
- osthol inhibits the reaction [Isoproterenol results in increased expression of RELA protein] (PMID 21854795)
- [Sodium, Dietary deficiency results in increased susceptibility to Isoproterenol] which results in increased secretion of REN protein (PMID 10432392)
- Doxycycline inhibits the reaction [Isoproterenol results in increased expression of S100A8 mRNA] (PMID 18089841)
- Doxycycline inhibits the reaction [Isoproterenol results in increased expression of S100A9 mRNA] (PMID 18089841)
- Doxycycline inhibits the reaction [Isoproterenol results in increased expression of S1PR1 mRNA] (PMID 18089841)
- Doxycycline inhibits the reaction [Isoproterenol results in increased expression of S1PR1 protein] (PMID 18089841)
- Doxycycline inhibits the reaction [Isoproterenol results in increased expression of SERPINA3N mRNA] (PMID 18089841)
- (3R)-((2,3-dihydro-5-methyl-3-((4-morpholinyl)methyl)pyrrolo-(1,2,3-de)-1,4-benzoxazin-6-yl)(1-naphthalenyl))methanone inhibits the reaction [Isoproterenol results in increased expression of SLC6A1 protein] (PMID 30170018)
- Propranolol inhibits the reaction [[Isoproterenol co-treated with Phenylephrine] results in increased expression of SLC8A1 protein] (PMID 15621046)
- Doxycycline inhibits the reaction [Isoproterenol results in decreased expression of SMYD1 mRNA] (PMID 18089841)
- Doxycycline inhibits the reaction [Isoproterenol results in increased expression of SOCS3 mRNA] (PMID 18089841)
- bellidifolin inhibits the reaction [Isoproterenol results in increased expression of SOX9 protein] (PMID 35586685)
- [Phenylephrine co-treated with Isoproterenol] results in increased expression of SP1 mRNA (PMID 10710348)
- celastrol methyl ester inhibits the reaction [Isoproterenol results in increased expression of TGFB1 mRNA] (PMID 37269933)
- osthol inhibits the reaction [Isoproterenol results in increased expression of TGFB1 mRNA] (PMID 21854795)
- osthol inhibits the reaction [Isoproterenol results in increased expression of TGFB1 protein] (PMID 21854795)
- Vorinostat analog inhibits the reaction [Isoproterenol results in increased expression of TGFB1 mRNA] (PMID 38735590)
- Doxycycline inhibits the reaction [Isoproterenol results in increased expression of TGFBR2 mRNA] (PMID 18089841)
- Propranolol inhibits the reaction [Isoproterenol results in decreased expression of THY1] (PMID 7558147)
- bellidifolin inhibits the reaction [Isoproterenol results in increased expression of TNF mRNA] (PMID 37528096)
- Isoproterenol inhibits the reaction [Lipopolysaccharides results in increased expression of TNF protein] (PMID 9038718)
- SB 206553 inhibits the reaction [Isoproterenol results in increased expression of TNF] (PMID 15302781)
- Vorinostat analog inhibits the reaction [Isoproterenol results in increased expression of TNF mRNA] (PMID 38735590)
- Vorinostat analog inhibits the reaction [Isoproterenol results in increased expression of TNF protein] (PMID 38735590)
- ZD 7155 inhibits the reaction [Isoproterenol results in increased expression of TNF protein] (PMID 19023134)
- Doxycycline inhibits the reaction [Isoproterenol results in increased expression of TRP53INP1 mRNA] (PMID 18089841)

Effects on cell and tissue processes:
- 1L-6-hydroxymethyl-chiro-inositol 2(R)-2-O-methyl-3-O-octadecylcarbonate inhibits the reaction [Isoproterenol results in decreased apoptotic process], in Eosinophils (PMID 15618457)
- 2-(4-morpholinyl)-8-phenyl-4H-1-benzopyran-4-one inhibits the reaction [Isoproterenol results in decreased apoptotic process], in Eosinophils (PMID 15618457)
- BMP10 protein inhibits the reaction [Isoproterenol results in increased apoptotic process], in Myocytes, Cardiac (PMID 31712309)
- Isoproterenol results in decreased apoptotic process, in Eosinophils (PMID 15618457)
- Isoproterenol results in increased apoptotic process, in Myocytes, Cardiac (PMID 31712309)
- Wortmannin inhibits the reaction [Isoproterenol results in decreased apoptotic process], in Eosinophils (PMID 15618457)
- 2-(3,4-dimethoxybenzyl)-7-(1-(1-hydroxyethyl)-4-phenylbutyl)-5-methylimidazo(5,1-f)(1,2,4)triazin-4 (3H)-one promotes the reaction [Isoproterenol results in increased calcium ion transport], in Heart, Muscle Cells (PMID 20107996)
- Isoproterenol results in increased calcium ion transport, in Heart, Muscle Cells (PMID 20107996)
- Isoproterenol results in increased cAMP biosynthetic process, in Myocytes, Cardiac, Cells, Cultured (PMID 26670611)
- Protein Kinase Inhibitors promotes the reaction [Isoproterenol results in increased cAMP biosynthetic process], in Myocytes, Cardiac, Cells, Cultured (PMID 26670611)
- (3R)-((2,3-dihydro-5-methyl-3-((4-morpholinyl)methyl)pyrrolo-(1,2,3-de)-1,4-benzoxazin-6-yl)(1-naphthalenyl))methanone inhibits the reaction [[Isoproterenol affects cAMP metabolic process] which results in increased abundance of Cyclic AMP], in Frontal Lobe (PMID 30170018)
- Isoproterenol affects cAMP metabolic process, in Frontal Lobe (PMID 30170018)
- [Isoproterenol affects cAMP metabolic process] which results in increased abundance of Cyclic AMP, in Frontal Lobe (PMID 30170018)
- bellidifolin inhibits the reaction [Isoproterenol results in decreased cardiac muscle cell development], in Heart (PMID 35586685)
- Isoproterenol results in decreased cardiac muscle cell development, in Heart (PMID 35586685)
- ADRA1B protein affects the reaction [Isoproterenol results in increased cardiac muscle contraction], in Heart (PMID 12649302)
- Isoproterenol results in increased cardiac muscle contraction, in Heart (PMID 12649302)
- Isoproterenol results in increased cardiac muscle hypertrophy, in Myocardium (PMID 32686902)
- swietenine inhibits the reaction [Isoproterenol results in increased cardiac muscle hypertrophy], in Myocardium (PMID 32686902)
- Isoproterenol affects cell cycle, in Palate, Mesoderm, Cells, Cultured (PMID 3003122)
- Isoproterenol results in decreased cell population proliferation, in T-Lymphocytes, Cell Line, Tumor (PMID 7558147)
- Isoproterenol results in decreased cell population proliferation, in Palate, Mesoderm, Cells, Cultured (PMID 3003122)
- Isoproterenol results in increased cell population proliferation, in Salivary Glands (PMID 3874657, 5677533)
- Isoproterenol results in increased cell population proliferation, in Breast, Tumor Cells, Cultured (PMID 6831398)
- Propranolol inhibits the reaction [Isoproterenol results in decreased cell population proliferation], in Palate, Mesoderm, Cells, Cultured (PMID 3003122)
- Isoproterenol results in increased cellular lipid catabolic process, in 3T3-L1 Cells (PMID 28163246)
- triphenyl phosphate promotes the reaction [Isoproterenol results in increased cellular lipid catabolic process], in 3T3-L1 Cells (PMID 28163246)
- Isoproterenol affects cholesterol metabolic process, in Serum (PMID 37016276)
- [Isoproterenol affects cholesterol metabolic process] which results in increased abundance of Cholesterol, in Serum (PMID 37016276)
- Isoproterenol results in increased collagen fibril organization, in Myocardium (PMID 37016276)
- [Isoproterenol results in increased collagen fibril organization] which results in increased abundance of Hydroxyproline, in Myocardium (PMID 37016276)
- biochanin A inhibits the reaction [Isoproterenol affects collagen metabolic process], in Serum (PMID 37016276)
- biochanin A inhibits the reaction [Isoproterenol affects collagen metabolic process], in Heart (PMID 37016276)
- Isoproterenol affects collagen metabolic process, in Serum (PMID 37016276)
- Isoproterenol affects collagen metabolic process, in Heart (PMID 37016276)
- [ADCY5 protein results in increased susceptibility to Isoproterenol] which results in increased detection of oxidative stress, in Heart (PMID 23536361)
- Isoproterenol promotes the reaction [INS protein results in increased establishment of protein localization to plasma membrane], in 3T3-L1 Cells (PMID 30591588)
- Isoproterenol promotes the reaction [[INS protein results in increased establishment of protein localization to plasma membrane] which affects the localization of SLC2A4 protein], in 3T3-L1 Cells (PMID 30591588)
- (3R)-((2,3-dihydro-5-methyl-3-((4-morpholinyl)methyl)pyrrolo-(1,2,3-de)-1,4-benzoxazin-6-yl)(1-naphthalenyl))methanone inhibits the reaction [Isoproterenol results in increased gamma-aminobutyric acid import], in Frontal Lobe (PMID 30170018)
- Isoproterenol results in increased gamma-aminobutyric acid import, in Frontal Lobe (PMID 30170018)
- N-(2-(4-bromocinnamylamino)ethyl)-5-isoquinolinesulfonamide inhibits the reaction [Isoproterenol results in increased gamma-aminobutyric acid import], in Frontal Lobe (PMID 30170018)
- NNC 711 inhibits the reaction [Isoproterenol results in increased gamma-aminobutyric acid import], in Frontal Lobe (PMID 30170018)
- Propranolol inhibits the reaction [Isoproterenol results in increased gamma-aminobutyric acid import], in Frontal Lobe (PMID 30170018)
- Isoproterenol promotes the reaction [Potassium Chloride results in increased gamma-aminobutyric acid secretion], in Frontal Lobe (PMID 30170018)
- biochanin A inhibits the reaction [[Isoproterenol affects glutathione metabolic process] which results in decreased abundance of Glutathione], in Heart (PMID 37016276)
- Isoproterenol affects glutathione metabolic process, in Heart (PMID 37016276)
- [Isoproterenol affects glutathione metabolic process] which results in decreased abundance of Glutathione, in Heart (PMID 37016276)
- 5-hydroxydecanoic acid inhibits the reaction [Diazoxide inhibits the reaction [Isoproterenol results in decreased glutathione peroxidase activity]], in Heart (PMID 27867086)
- Diazoxide inhibits the reaction [Isoproterenol results in decreased glutathione peroxidase activity], in Heart (PMID 27867086)
- Isoproterenol results in decreased glutathione peroxidase activity, in Heart (PMID 27867086)
- 4-(3-Butoxy-4-methoxybenzyl)-2-imidazolidinone promotes the reaction [Isoproterenol results in increased glycogen catabolic process], in Diaphragm (PMID 978457)
- Isoproterenol results in increased glycogen catabolic process, in Diaphragm (PMID 978457)
- Papaverine promotes the reaction [Isoproterenol results in increased glycogen catabolic process], in Diaphragm (PMID 978457)
- Propranolol inhibits the reaction [Isoproterenol results in increased glycogen catabolic process], in Diaphragm (PMID 978457)
- Isoproterenol results in decreased heart contraction, in Embryo, Mammalian, Myocytes, Cardiac, Stem Cells, Cell Line (PMID 32446838)
- bellidifolin inhibits the reaction [Isoproterenol results in increased histone H3 acetylation], in Heart (PMID 37528096)
- Isoproterenol results in increased histone H3 acetylation, in Heart (PMID 37528096)
- 5-hydroxydecanoic acid inhibits the reaction [Diazoxide inhibits the reaction [Isoproterenol results in increased hydrogen peroxide biosynthetic process]], in Heart (PMID 27867086)
- Diazoxide inhibits the reaction [Isoproterenol results in increased hydrogen peroxide biosynthetic process], in Heart (PMID 27867086)
- Isoproterenol results in increased hydrogen peroxide biosynthetic process, in Heart (PMID 27867086)
- CAY 10499 inhibits the reaction [Isoproterenol results in increased lipid catabolic process], in 3T3-L1 Cells (PMID 25543134)
- CAY 10499 inhibits the reaction [mono-(2-ethylhexyl)phthalate promotes the reaction [Isoproterenol results in increased lipid catabolic process]], in 3T3-L1 Cells (PMID 25543134)
- INS1 inhibits the reaction [Isoproterenol results in increased lipid catabolic process], in Adipocytes, Brown, Cell Line (PMID 2877896)
- Isoproterenol results in increased lipid catabolic process, in 3T3-L1 Cells (PMID 14693700, 20068142, 21042876)
- Isoproterenol results in increased lipid catabolic process, in 3T3-L1 Cells, Adipocytes (PMID 21097823)
- Isoproterenol results in increased lipid catabolic process, in Adipose Tissue (PMID 12925881)
- Isoproterenol results in increased lipid catabolic process, in Adipocytes, Brown, Cell Line (PMID 2877896)
- Isoproterenol results in increased lipid catabolic process, in Adipocytes, White, Cell Line (PMID 2877896)
- mono-(2-ethylhexyl)phthalate promotes the reaction [Isoproterenol results in increased lipid catabolic process], in 3T3-L1 Cells (PMID 25543134)
- N-(2-(4-bromocinnamylamino)ethyl)-5-isoquinolinesulfonamide inhibits the reaction [Isoproterenol results in increased lipid catabolic process], in 3T3-L1 Cells (PMID 25543134)
- N-(2-(4-bromocinnamylamino)ethyl)-5-isoquinolinesulfonamide inhibits the reaction [mono-(2-ethylhexyl)phthalate promotes the reaction [Isoproterenol results in increased lipid catabolic process]], in 3T3-L1 Cells (PMID 25543134)
- Propranolol inhibits the reaction [Isoproterenol results in increased lipid catabolic process], in Adipocytes, Brown, Cell Line (PMID 2877896)
- RHEB protein inhibits the reaction [Isoproterenol results in increased lipid catabolic process], in 3T3-L1 Cells (PMID 20068142)
- RMI 12330A inhibits the reaction [Isoproterenol results in increased lipid catabolic process], in 3T3-L1 Cells (PMID 25543134)
- RMI 12330A inhibits the reaction [mono-(2-ethylhexyl)phthalate promotes the reaction [Isoproterenol results in increased lipid catabolic process]], in 3T3-L1 Cells (PMID 25543134)
- RPTOR protein inhibits the reaction [Isoproterenol results in increased lipid catabolic process], in 3T3-L1 Cells (PMID 20068142)
- Sirolimus promotes the reaction [Isoproterenol results in increased lipid catabolic process], in 3T3-L1 Cells (PMID 20068142, 21042876)
- Sirolimus promotes the reaction [Isoproterenol results in increased lipid catabolic process], in Adipose Tissue, White (PMID 20068142)
- biochanin A inhibits the reaction [[Isoproterenol results in increased lipid oxidation] which results in increased abundance of Malondialdehyde], in Serum (PMID 37016276)
- Isoproterenol results in increased lipid oxidation, in Heart (PMID 37016276)
- Isoproterenol results in increased lipid oxidation, in Serum (PMID 37016276)
- [Isoproterenol results in increased lipid oxidation] which results in increased abundance of Malondialdehyde, in Heart (PMID 37016276)
- [Isoproterenol results in increased lipid oxidation] which results in increased abundance of Malondialdehyde, in Serum (PMID 37016276)
- Isoproterenol inhibits the reaction [Amino Acids, Peptides, and Proteins results in increased lymphocyte activation], in Spleen (PMID 7558147)
- Isoproterenol inhibits the reaction [Amino Acids, Peptides, and Proteins results in increased lymphocyte activation], in Thymus Gland (PMID 7558147)
- Isoproterenol results in increased membrane lipid catabolic process, in Heart (PMID 12708743)
- Isoproterenol results in increased mitotic cell cycle, in Parotid Gland (PMID 3651510)
- Isoproterenol results in increased negative regulation of ATP biosynthetic process, in Heart (PMID 38369011)
- Isoproterenol results in increased negative regulation of heart rate, in Heart (PMID 38369011)
- Isoproterenol results in increased phosphocreatine biosynthetic process, in Heart (PMID 38369011)
- celastrol methyl ester inhibits the reaction [Isoproterenol results in increased positive regulation of cardiac muscle hypertrophy], in Heart (PMID 37269933)
- Isoproterenol results in increased positive regulation of cardiac muscle hypertrophy, in Heart (PMID 37269933)
- bellidifolin inhibits the reaction [Isoproterenol results in increased positive regulation of collagen biosynthetic process], in Heart (PMID 33995055)
- Isoproterenol results in increased positive regulation of collagen biosynthetic process, in Heart (PMID 33995055)
- [GNA15 protein results in increased susceptibility to Isoproterenol] which results in increased positive regulation of cytosolic calcium ion concentration, in HEK293 Cells (PMID 9875846)
- Isoproterenol results in increased positive regulation of inflammatory response, in Heart (PMID 38369011)
- Isoproterenol results in increased positive regulation of lipid catabolic process, in 3T3-L1 Cells (PMID 28285642)
- Isoproterenol results in increased positive regulation of lipid catabolic process, in Subcutaneous Fat (PMID 30971429)
- Isoproterenol results in increased positive regulation of lipid catabolic process, in Intra-Abdominal Fat (PMID 30971429)
- bellidifolin inhibits the reaction [Isoproterenol results in increased positive regulation of phosphorylation of RNA polymerase II C-terminal domain], in Heart (PMID 37528096)
- Isoproterenol results in increased positive regulation of phosphorylation of RNA polymerase II C-terminal domain, in Heart (PMID 37528096)
- Isoproterenol results in increased positive regulation of reactive oxygen species biosynthetic process, in Heart (PMID 38735590)
- Vorinostat analog inhibits the reaction [Isoproterenol results in increased positive regulation of reactive oxygen species biosynthetic process], in Heart (PMID 38735590)
- Isoproterenol affects positive regulation of relaxation of smooth muscle, in Trachea (PMID 24380835)
- Isoproterenol results in decreased protein ubiquitination, in 3T3-L1 Cells, Adipocytes (PMID 21097823)
- Isoproterenol results in decreased regulation of blood pressure, in Cardiovascular System (PMID 9038718)
- Isoproterenol results in decreased regulation of blood pressure, in Blood Vessels (PMID 8341030)
- Isoproterenol results in increased regulation of heart rate, in Heart (PMID 12883320, 8341030, 9038718)
- [LEPR protein affects the susceptibility to Isoproterenol] which affects regulation of heart rate, in Heart (PMID 36776448)
- NG-Nitroarginine Methyl Ester inhibits the reaction [shensongyangxin inhibits the reaction [[LEPR protein affects the susceptibility to Isoproterenol] which affects regulation of heart rate]], in Heart (PMID 36776448)
- shensongyangxin inhibits the reaction [[LEPR protein affects the susceptibility to Isoproterenol] which affects regulation of heart rate], in Heart (PMID 36776448)
- Isoproterenol results in increased regulation of organ growth, in Parotid Gland (PMID 3651510)
- Isoproterenol results in increased response to oxidative stress, in Heart (PMID 12708743)
- 2-(3,4-dimethoxybenzyl)-7-(1-(1-hydroxyethyl)-4-phenylbutyl)-5-methylimidazo(5,1-f)(1,2,4)triazin-4 (3H)-one promotes the reaction [Isoproterenol results in increased striated muscle contraction], in Heart, Muscle Cells (PMID 20107996)
- ADRB3 protein affects the reaction [Sildenafil Citrate inhibits the reaction [Isoproterenol results in increased striated muscle contraction]], in Heart, Muscle Cells (PMID 20107996)
- DT-2 compound inhibits the reaction [Sildenafil Citrate inhibits the reaction [Isoproterenol results in increased striated muscle contraction]], in Heart, Muscle Cells (PMID 20107996)
- Isoproterenol results in increased striated muscle contraction, in Heart, Muscle Cells (PMID 20107996)
- L 748,337 inhibits the reaction [Sildenafil Citrate inhibits the reaction [Isoproterenol results in increased striated muscle contraction]], in Heart, Muscle Cells (PMID 20107996)
- [Sildenafil Citrate co-treated with cilostamide] inhibits the reaction [Isoproterenol results in increased striated muscle contraction], in Heart, Muscle Cells (PMID 20107996)
- Sildenafil Citrate inhibits the reaction [2-(3,4-dimethoxybenzyl)-7-(1-(1-hydroxyethyl)-4-phenylbutyl)-5-methylimidazo(5,1-f)(1,2,4)triazin-4 (3H)-one promotes the reaction [Isoproterenol results in increased striated muscle contraction]], in Heart, Muscle Cells (PMID 20107996)
- Sildenafil Citrate inhibits the reaction [Isoproterenol results in increased striated muscle contraction], in Heart, Muscle Cells (PMID 20107996)
- TNNI1 protein affects the reaction [Sildenafil Citrate inhibits the reaction [Isoproterenol results in increased striated muscle contraction]], in Heart, Muscle Cells (PMID 20107996)
- Isoproterenol inhibits the reaction [Carbachol results in increased vasoconstriction], in Trachea (PMID 27216000)
- Isoproterenol inhibits the reaction [Lipopolysaccharides inhibits the reaction [Norepinephrine results in increased vasoconstriction]], in Aorta, Thoracic (PMID 9038718)
- GJA1 protein affects the reaction [Nicotine inhibits the reaction [Isoproterenol results in increased vasodilation]], in Lung, Arteries (PMID 36720419)
- GRK2 protein affects the reaction [Isoproterenol results in increased vasodilation], in Blood Vessels (PMID 11901213)
- Isoproterenol results in increased vasodilation, in Blood Vessels (PMID 11901213)
- Isoproterenol results in increased vasodilation, in Aorta (PMID 23211362, 25425331)
- Isoproterenol results in increased vasodilation, in Trachea (PMID 23873842)
- Isoproterenol results in increased vasodilation, in Lung, Arteries (PMID 36720419)
- Nicotine inhibits the reaction [Isoproterenol results in increased vasodilation], in Lung, Arteries (PMID 36720419)
- Quercetin promotes the reaction [Isoproterenol results in increased vasodilation], in Trachea (PMID 23873842)
